iCHOv1: AMINO ACID DERIVATIVE
Organism: Cricetulus griseus
1 reaction and 2 genes.

- Dimethylarginine + H2O ⇌ L-Citrulline + Dimethylamine + H+ in the cytosol. Dimethylarginine Dimethylaminohydrolase, encoded by Ddah2 or Ddah1. MetaNetX MNXR97511.

Genes: Ddah2, Ddah1